peramine biosynthesis

Organisms with evidence: Epichloe festucae
Source: MetaCyc

Steps:
1. S-adenosyl-L-methionine + (S)-1-pyrroline-5-carboxylate + L-arginine + 2 ATP => peramine + S-adenosyl-L-homocysteine + 2 AMP + 2 diphosphate + H2O + 2 H+ (EC 6.3.2.-; RXN-16089)
   enzyme: peramine synthetase [Epichloe festucae], encoded by perA (Q4H424)

Genes (1): perA

Identifier: PWY-7600
Pathway class: Alkaloid Biosynthesis
Expected taxonomic range: Fungi
